MNXR173226: Lactose:(acceptor) 3-oxidoreductase

Reaction: AH2 + 3'-ketolactose = A + beta-lactose
Not balanced or not checked.
Compounds:
- AH2 (MNXM1102421; seedM:cpd11610)
- 3'-ketolactose (MNXM1104439; chebi:27571), C12H20O11, charge 0, SMILES O=C1[C@@H](O)[C@H](O[C@H]2[C@H](O)[C@@H](O)[C@H](O)O[C@@H]2CO)O[C@H](CO)[C@@H]1O
- A (MNXM35; chebi:13193), H4*, charge 0, SMILES [H][*]([H])([H])[H]
- beta-lactose (MNXM734837; chebi:36218), C12H22O11, charge 0, SMILES OC[C@H]1O[C@@H](O[C@H]2[C@H](O)[C@@H](O)[C@H](O)O[C@@H]2CO)[C@H](O)[C@@H](O)[C@H]1O
EC numbers: 1.1.99.13 (glucoside 3-dehydrogenase (acceptor))

The same reaction in each source database:
- ModelSEED rxn15232 (Lactose:(acceptor) 3-oxidoreductase; R01680): beta-Lactose + A = 3-Ketolactose + AH2
